Reaction: Dermatan sulfate <-> 4,5-unsaturated dermatan sulfate disaccharides (SABIO-RK)

Pedobacter heparinus: chondroitin B lyase (EC 4.2.2.19).
  Dermatan sulfate => 4,5-unsaturated dermatan sulfate disaccharides; rate law Michaelis-Menten; pH 8, 30 °C; kcat 210 ± 50 s^-1, concentration(Dermatan sulfate) 1e-05 to 2 mg/ml, concentration(unknown compound) 1.3e-08 M, kcat/Km(Dermatan sulfate) 4.9e+07 M^-1 s^-1, Km(Dermatan sulfate) 4.3e-06 ± 5e-07 M, concentration(Ca2+) 1e-05 M
  Dermatan sulfate => 4,5-unsaturated dermatan sulfate disaccharides; rate law Michaelis-Menten; pH 8, 30 °C; concentration(unknown compound) 1.3e-08 M, kcat/Km(Dermatan sulfate) 1.75e+08 M^-1 s^-1, concentration(Ca2+) 0.0001 M, kcat 350 ± 30 s^-1, Km(Dermatan sulfate) 2e-06 ± 3e-07 M, concentration(Dermatan sulfate) 1e-05 to 2 mg/ml
Pedobacter heparinus: chondroitin B lyase (EC 4.2.2.19), cslB (Q46079). Source: The structure of chondroitin B lyase complexed with glycosaminoglycan oligosaccharides unravels a calcium-dependent catalytic machinery (PMID 15155751).
  Dermatan sulfate => 4,5-unsaturated dermatan sulfate disaccharides; activated by Ca2+; rate law Michaelis-Menten; pH 8, 30 °C; concentration(Dermatan sulfate) 1e-05 to 2 mg/ml, Km(Dermatan sulfate) 1.2e-06 ± 1e-07 M, concentration(Ca2+) 0.005 M, kcat 410 ± 25 s^-1, kcat/Km(Dermatan sulfate) 3.42e+08 M^-1 s^-1, concentration(unknown compound) 1.3e-08 M